Drug group: Treprostinil
KEGG drug group DG00161

[Class]
Cardiovascular agent
DG01712  Antiplatelet agent
DG01950  Antithrombotic agent
DG01712  Antiplatelet agent
DG01810  Prostacycline derivative
Other
DG01961  Prostaglandin derivative
DG01810  Prostacycline derivative
DG02573  Prostanoid derivative
DG01961  Prostaglandin derivative
DG01810  Prostacycline derivative
Metabolizing enzyme substrate
DG02918  CYP2C8 substrate

[Members]
D06213  Treprostinil (JAN/USAN/INN)  <JP/US>
D08628  Treprostinil monosodium salt
D10430  Treprostinil diolamine (USAN)  <US>
D12005  Treprostinil palmitil (USAN/INN)

[Comment]
ATC code: B01AC21
